EC 2.1.1.315: 27-O-demethylrifamycin SV methyltransferase

Reaction catalysed:
- 27-O-demethylrifamycin SV + S-adenosyl-L-methionine = rifamycin SV + S-adenosyl-L-homocysteine + H(+)
Comments:
- The enzyme, characterized from the bacterium Amycolatopsis mediterranei, is involved in biosynthesis of the antitubercular drug rifamycin B.
Class: Transferases (EC 2.-.-.-) > Transferring one-carbon groups (EC 2.1.-.-) > Methyltransferases (EC 2.1.1.-)
Rhea reactions: 27-O-demethylrifamycin SV + S-adenosyl-L-methionine = rifamycin SV + S-adenosyl-L-homocysteine + H(+) (RHEA:44740)
Pathways recorded on its proteins:
- Antibiotic biosynthesis; rifamycin B biosynthesis (1)

Swiss-Prot proteins (1 in 1 organisms):
- Amycolatopsis mediterranei (strain S699) (Nocardia mediterranei): RAM_03320 (G0FUS0)
